Caption: The main routes reported for synthesis of azelaic acid starting from oleic acid: A—enzymatic route [], B—chemo-enzymatic route [], C—two step route with epoxide [], D—direct cleavage, E—two step pathway with metathesis of oleic acid, F—three step route [].
Paper: Azelaic Acid: A Bio-Based Building Block for Biodegradable Polymers. Anamaria Todea, et al. Polymers (Basel). 2021 Dec;13(23):4091. PMC8659112, F1
Pathway figure: Azelaic Acid: A Bio-Based Building Block for Biodegradable Polymers
